HINT1: innate immunity interactions
Curated in InnateDB. Organism: Homo sapiens.

- Complex of 3 interactors (physical association). gst pull down, PMID 16014379
- HINT1 physically interacts with Ctnnb1 (physical interaction). anti tag coimmunoprecipitation, kidney cell line, PMID 16014379
- HINT1 physically interacts with HINT1 (physical interaction). gst pull down, PMID 16014379; anti tag coimmunoprecipitation, kidney cell line, PMID 16014379; x-ray crystallography, PMID 8643579
- HINT1 physically interacts with Lef1 (physical interaction). anti tag coimmunoprecipitation, kidney cell line, PMID 16014379
- HINT1 physically interacts with RUVBL2 (physical interaction). gst pull down, PMID 16014379; anti tag coimmunoprecipitation, kidney cell line, PMID 16014379; pull down, PMID 16014379
- RUVBL1 physically interacts with HINT1 (physical interaction). gst pull down, PMID 16014379; anti tag coimmunoprecipitation, kidney cell line, PMID 16014379; pull down, PMID 16014379